beta-Aminoethyl Isothiourea
Mus musculus, Comparative Toxicogenomics Database, MeSH D000338

Beta-Aminoethyl Isothiourea results in decreased expression of protein:
- Nos2 (PMID 9731633)

Beta-Aminoethyl Isothiourea results in increased degradation of protein:
- Nos2 (PMID 9731633)
